Pathway: protoporphyrin-IX biosynthesis
Organism: Staphylococcus aureus (strain NCTC 8325 / PS 47)

Class: Porphyrin-containing compound metabolism

Sub-pathway: 5-aminolevulinate from L-glutamyl-tRNA(Glu)
Step 1 of 2: Glutamyl-tRNA reductase, gene hemA (SAOUHSC_01776), UniProt Q2FXQ9, EC 1.2.1.70
  (S)-4-amino-5-oxopentanoate + tRNA(Glu) + NADP(+) = L-glutamyl-tRNA(Glu) + NADPH + H(+) [RHEA:12344]
  Function: Catalyzes the NADPH-dependent reduction of glutamyl-tRNA(Glu) to glutamate 1-semialdehyde (GSA).
  Evidence for the pathway: by sequence model
Step 2 of 2: Glutamate-1-semialdehyde 2,1-aminomutase 1, gene hemL1 (SAOUHSC_01771), UniProt Q2FXR4, EC 5.4.3.8
  (S)-4-amino-5-oxopentanoate = 5-aminolevulinate [RHEA:14265]
  Cofactors: pyridoxal 5'-phosphate
  Location: Cytoplasm
Step 2 of 2: Glutamate-1-semialdehyde 2,1-aminomutase 2, gene hemL2 (SAOUHSC_02000), UniProt Q2G283, EC 5.4.3.8
  (S)-4-amino-5-oxopentanoate = 5-aminolevulinate [RHEA:14265]
  Cofactors: pyridoxal 5'-phosphate
  Location: Cytoplasm
  Evidence for the pathway: by sequence model

Sub-pathway: coproporphyrinogen-III from 5-aminolevulinate
Step 1 of 4: Delta-aminolevulinic acid dehydratase, gene hemB (SAOUHSC_01772), UniProt Q2FXR3, EC 4.2.1.24
  2 5-aminolevulinate = porphobilinogen + 2 H2O + H(+) [RHEA:24064]
  Cofactors: Zn(2+)
  Function: Catalyzes an early step in the biosynthesis of tetrapyrroles. Binds two molecules of 5-aminolevulinate per subunit, each at a distinct site, and catalyzes their condensation to form porphobilinogen (By similarity).
Step 2 of 4: Porphobilinogen deaminase, gene hemC (SAOUHSC_01774), UniProt O34090, EC 2.5.1.61
  4 porphobilinogen + H2O = hydroxymethylbilane + 4 NH4(+) [RHEA:13185]
  Cofactors: dipyrromethane
Step 4 of 4: Uroporphyrinogen decarboxylase, gene hemE (SAOUHSC_01962), UniProt Q2FXA3, EC 4.1.1.37
  uroporphyrinogen III + 4 H(+) = coproporphyrinogen III + 4 CO2 [RHEA:19865]
  Location: Cytoplasm
  Evidence for the pathway: by sequence model
